Particulate Matter (part 6 of 42)
Mus musculus, Comparative Toxicogenomics Database, MeSH D052638

- [Air Pollutants results in increased abundance of Particulate Matter] which results in increased cleavage of CASP3 protein (PMID 29753072)
- [Air Pollutants results in increased abundance of Particulate Matter] which results in increased expression of CASP3 mRNA (PMID 38705039)
- andrographolide inhibits the reaction [[Tobacco Smoke Pollution results in increased abundance of Particulate Matter] which results in increased cleavage of CASP3 protein] (PMID 37987454)
- Berberine inhibits the reaction [Particulate Matter results in increased expression of CASP3 protein] (PMID 37839514)
- DDIT3 protein affects the reaction [Particulate Matter results in increased cleavage of CASP3 protein] (PMID 20554909)
- KDM5C protein inhibits the reaction [Particulate Matter results in increased cleavage of CASP3 protein] (PMID 39180775)
- KDM6A protein inhibits the reaction [Particulate Matter results in increased cleavage of CASP3 protein] (PMID 39180775)
- Particulate Matter results in increased expression of and results in increased cleavage of CASP3 protein (PMID 36243239)
- PRKAA2 protein affects the reaction [[Air Pollutants results in increased abundance of Particulate Matter] which results in increased cleavage of CASP3 protein] (PMID 29753072)
- [Rotenone co-treated with Particulate Matter] results in increased cleavage of CASP3 protein (PMID 33823232)
- Sirolimus inhibits the reaction [Particulate Matter results in increased expression of CASP3 protein] (PMID 38237716)
- Sirolimus inhibits the reaction [[Rotenone co-treated with Particulate Matter] results in increased cleavage of CASP3 protein] (PMID 33823232)
- [Tobacco Smoke Pollution results in increased abundance of Particulate Matter] which results in increased cleavage of CASP3 protein (PMID 37987454)
- Vitamin D inhibits the reaction [Particulate Matter results in increased cleavage of CASP3 protein] (PMID 30698894)
- [Air Pollutants results in increased abundance of Particulate Matter] which results in increased expression of CASP4 mRNA (PMID 36008994)
- [Air Pollutants results in increased abundance of Particulate Matter] which results in increased expression of CASP8 mRNA (PMID 20932730)
- Polyphenols inhibits the reaction [[Air Pollutants results in increased abundance of Particulate Matter] which results in increased expression of CASP8 mRNA] (PMID 20932730)
- Berberine inhibits the reaction [Particulate Matter results in increased expression of CASP9 protein] (PMID 37839514)
- [Air Pollutants, Occupational results in increased abundance of Particulate Matter] which results in decreased activity of CAT protein (PMID 27208422)
- [Air Pollutants results in increased abundance of Particulate Matter] promotes the reaction [Lipopolysaccharides results in increased expression of CAT protein] (PMID 35098763)
- [[Air Pollutants results in increased abundance of Particulate Matter] which co-treated with Lipopolysaccharides] results in increased expression of CAT protein (PMID 35098763)
- [Air Pollutants results in increased abundance of Particulate Matter] which results in decreased expression of CAT mRNA (PMID 20932730)
- [Air Pollutants results in increased abundance of Particulate Matter] which results in decreased expression of CAT protein (PMID 35795853)
- Berberine inhibits the reaction [Particulate Matter results in decreased expression of CAT protein] (PMID 37839514)
- [chelex results in decreased abundance of Metals] inhibits the reaction [Particulate Matter results in decreased expression of CAT mRNA] (PMID 26735168)
- [[Particulate Matter co-treated with Methylene Chloride] results in increased abundance of Polycyclic Aromatic Hydrocarbons] which results in decreased expression of CAT mRNA (PMID 29335169)
- [[Particulate Matter co-treated with Water] results in increased abundance of Metals] which results in increased expression of CAT mRNA (PMID 29335169)
- Polyphenols inhibits the reaction [[Air Pollutants results in increased abundance of Particulate Matter] which results in decreased expression of CAT mRNA] (PMID 20932730)
- salvianolic acid B inhibits the reaction [[Air Pollutants results in increased abundance of Particulate Matter] which results in decreased expression of CAT protein] (PMID 35795853)
- ST2825 inhibits the reaction [[Air Pollutants results in increased abundance of Particulate Matter] which results in decreased expression of CAT protein] (PMID 35795853)
- [CAV1 gene mutant form affects the susceptibility to Particulate Matter] which results in decreased expression of CAV1 mRNA (PMID 21222557, 21222557)
- [Particulate Matter results in increased abundance of Nitrates] which results in increased expression of CAVIN1 mRNA (PMID 35964746)
- [Particulate Matter results in increased abundance of Nitrates] which results in increased expression of CAVIN2 mRNA (PMID 35964746)
- [Air Pollutants results in increased abundance of Particulate Matter] which results in increased expression of CBARP mRNA (PMID 32579111)
- [Air Pollutants results in increased abundance of Particulate Matter] which results in increased expression of CBFA2T2 mRNA (PMID 32579111)
- [Air Pollutants results in increased abundance of Particulate Matter] which results in increased expression of CBFA2T3 mRNA (PMID 32579111)
- [Air Pollutants results in increased abundance of Particulate Matter] which results in increased expression of CBLN3 mRNA (PMID 29883952)
- [Air Pollutants results in increased abundance of Particulate Matter] which results in decreased expression of CBR2 mRNA (PMID 36008994)
- [Vehicle Emissions results in increased abundance of Particulate Matter] which results in increased expression of CBR3 mRNA (PMID 31568751)
- [Particulate Matter results in increased abundance of Nitrates] which results in increased expression of CBX1 mRNA (PMID 35964746)
- [Air Pollutants results in increased abundance of Particulate Matter] which results in increased expression of CBX4 mRNA (PMID 32579111)
- [Air Pollutants results in increased abundance of Particulate Matter] which results in increased expression of CBX6 mRNA (PMID 32579111)
- [Particulate Matter results in increased abundance of Nitrates] which results in increased expression of CBX7 mRNA (PMID 35964746)
- [Particulate Matter results in increased abundance of Nitrates] which results in increased expression of CBY1 mRNA (PMID 35964746)
- [Particulate Matter results in increased abundance of Nitrates] which results in increased expression of CCAR2 mRNA (PMID 35964746)
- [Vehicle Emissions results in increased abundance of Particulate Matter] which results in increased expression of CCBE1 mRNA (PMID 34429070)
- [Particulate Matter results in increased abundance of Nitrates] which results in increased expression of CCDC107 mRNA (PMID 35964746)
- [Air Pollutants results in increased abundance of Particulate Matter] which results in increased expression of CCDC116 mRNA (PMID 32579111)
- [Particulate Matter results in increased abundance of Nitrates] which results in increased expression of CCDC12 mRNA (PMID 35964746)
- [Particulate Matter results in increased abundance of Nitrates] which results in increased expression of CCDC124 mRNA (PMID 35964746)
- [Air Pollutants results in increased abundance of Particulate Matter] which results in decreased expression of CCDC149 mRNA (PMID 29883952)
- [Air Pollutants results in increased abundance of Particulate Matter] which results in increased expression of CCDC159 mRNA (PMID 32579111)
- [Air Pollutants results in increased abundance of Particulate Matter] which results in decreased expression of CCDC18 mRNA (PMID 36008994)
- [Air Pollutants results in increased abundance of Particulate Matter] which results in increased expression of CCDC190 mRNA (PMID 32579111)
- [Air Pollutants results in increased abundance of Particulate Matter] which results in increased expression of CCDC191 mRNA (PMID 29883952)
- [Particulate Matter results in increased abundance of Nitrates] which results in increased expression of CCDC47 mRNA (PMID 35964746)
- [Particulate Matter results in increased abundance of Nitrates] which results in increased expression of CCDC71 mRNA (PMID 35964746)
- [Air Pollutants results in increased abundance of Particulate Matter] which results in decreased expression of CCDC83 mRNA (PMID 29883952)
- [Air Pollutants results in increased abundance of Particulate Matter] which results in increased expression of CCDC85B mRNA (PMID 36008994)
- [Particulate Matter results in increased abundance of Nitrates] which results in increased expression of CCDC85B mRNA (PMID 35964746)
- [Air Pollutants results in increased abundance of Particulate Matter] which results in increased expression of CCDC88C mRNA (PMID 29883952, 32579111)
- [Particulate Matter results in increased abundance of Nitrates] which results in increased expression of CCDC9 mRNA (PMID 35964746)
- [Air Pollutants results in increased abundance of Particulate Matter] which results in increased expression of CCDC91 mRNA (PMID 32579111)
- [Particulate Matter results in increased abundance of Nitrates] which results in increased expression of CCDC92 mRNA (PMID 35964746)
- [Air Pollutants results in increased abundance of Particulate Matter] which results in decreased expression of CCL1 mRNA (PMID 29621558)
- Particulate Matter promotes the reaction [Antigens, Dermatophagoides results in increased expression of CCL11 protein] (PMID 24060272)
- Particulate Matter promotes the reaction [ovalbumin-alum results in increased expression of CCL11 mRNA] (PMID 29540228)
- [Air Pollutants results in increased abundance of Particulate Matter] which results in increased expression of CCL17 mRNA (PMID 36008994)
- [CCR2 gene mutant form results in increased susceptibility to Particulate Matter] which results in increased expression of CCL17 mRNA (PMID 28253935)
- [NFE2L2 gene mutant form affects the susceptibility to Particulate Matter] which results in increased expression of CCL17 protein (PMID 18614404)
- Acetylcysteine inhibits the reaction [Particulate Matter results in increased expression of CCL2 mRNA] (PMID 28555929)
- Acetylcysteine inhibits the reaction [Particulate Matter results in increased secretion of CCL2 protein] (PMID 28555929)
- [Air Pollutants results in increased abundance of Particulate Matter] which results in decreased expression of CCL2 mRNA (PMID 37888673)
- [Air Pollutants results in increased abundance of Particulate Matter] which results in increased expression of CCL2 mRNA (PMID 30682754, 36008994)
- CCL2 protein affects the reaction [TBX21 gene mutant form results in increased susceptibility to Particulate Matter] (PMID 24499286)
- CCL2 protein affects the reaction [[TBX21 gene mutant form results in increased susceptibility to Particulate Matter] which results in increased expression of MUC5AC mRNA] (PMID 24499286)
- EGR1 protein affects the reaction [Particulate Matter results in increased expression of CCL2 mRNA] (PMID 29787794)
- EGR1 protein affects the reaction [Particulate Matter results in increased expression of CCL2 protein] (PMID 29787794)
- MYD88 protein affects the reaction [Particulate Matter results in increased secretion of CCL2 protein] (PMID 28555929)
- Particulate Matter analog promotes the reaction [lipopolysaccharide, E coli O55-B5 results in increased expression of CCL2 protein] (PMID 12832678)
- Particulate Matter inhibits the reaction [Lipopolysaccharides results in increased expression of CCL2 mRNA] (PMID 17076685)
- Particulate Matter inhibits the reaction [Lipopolysaccharides results in increased expression of CCL2 protein] (PMID 17076685)
- Particulate Matter promotes the reaction [Antigens, Dermatophagoides results in increased expression of and results in increased secretion of CCL2 mRNA] (PMID 29846732)
- Particulate Matter promotes the reaction [Ovalbumin results in increased expression of CCL2 protein] (PMID 32725971)
- [Polycyclic Aromatic Hydrocarbons co-treated with Particulate Matter] results in increased expression of CCL2 protein (PMID 19654922)
- Polymyxin B inhibits the reaction [Particulate Matter results in increased expression of CCL2 mRNA] (PMID 28555929)
- Polymyxin B inhibits the reaction [Particulate Matter results in increased secretion of CCL2 protein] (PMID 28555929)
- Polymyxin B promotes the reaction [Acetylcysteine inhibits the reaction [Particulate Matter results in increased expression of CCL2 mRNA]] (PMID 28555929)
- Polymyxin B promotes the reaction [Acetylcysteine inhibits the reaction [Particulate Matter results in increased secretion of CCL2 protein]] (PMID 28555929)
- [Smoke results in increased abundance of Particulate Matter] which results in increased expression of CCL2 protein (PMID 34865172)
- [TBX21 gene mutant form results in increased susceptibility to Particulate Matter] which results in increased expression of CCL2 protein (PMID 24499286)
- [Acetylcysteine co-treated with Particulate Matter] results in increased secretion of CCL3 protein (PMID 28555929)
- Acetylcysteine inhibits the reaction [Particulate Matter results in increased expression of CCL3 mRNA] (PMID 28555929)
- Acetylcysteine promotes the reaction [Polymyxin B inhibits the reaction [Particulate Matter results in increased secretion of CCL3 protein]] (PMID 28555929)
- [Air Pollutants results in increased abundance of Particulate Matter] which results in increased expression of CCL3 mRNA (PMID 36008994)
- [Dietary Fats co-treated with Particulate Matter] results in increased expression of CCL3 mRNA (PMID 27128347)
- MYD88 protein affects the reaction [[Acetylcysteine co-treated with Particulate Matter] results in increased secretion of CCL3 protein] (PMID 28555929)
- MYD88 protein affects the reaction [Particulate Matter results in increased expression of CCL3 protein] (PMID 28555929)
- MYD88 protein affects the reaction [Particulate Matter results in increased secretion of CCL3 protein] (PMID 28555929)
- Particulate Matter analog inhibits the reaction [lipopolysaccharide, E coli O55-B5 results in increased expression of CCL3 protein] (PMID 12832678)
- Particulate Matter analog promotes the reaction [lipopolysaccharide, E coli O55-B5 results in increased expression of CCL3 protein] (PMID 12832678)
- Particulate Matter promotes the reaction [lipopolysaccharide, E coli O55-B5 results in increased expression of CCL3 protein] (PMID 11991888)
- Particulate Matter promotes the reaction [ovalbumin-alum results in increased expression of CCL3 mRNA] (PMID 29540228)
- [Polycyclic Aromatic Hydrocarbons co-treated with Particulate Matter] results in increased expression of CCL3 protein (PMID 19654922)
- Polymyxin B inhibits the reaction [Particulate Matter results in increased expression of CCL3 mRNA] (PMID 28555929)
- Polymyxin B inhibits the reaction [Particulate Matter results in increased secretion of CCL3 protein] (PMID 28555929)
- Polymyxin B promotes the reaction [Acetylcysteine inhibits the reaction [Particulate Matter results in increased expression of CCL3 mRNA]] (PMID 28555929)
- TLR4 protein affects the reaction [Particulate Matter results in increased expression of CCL3 protein] (PMID 16254717)
- [Air Pollutants results in increased abundance of Particulate Matter] which results in increased expression of CCL4 mRNA (PMID 36008994)
- [lipopolysaccharide, E coli O55-B5 co-treated with Particulate Matter] results in increased expression of CCL4 mRNA (PMID 15522845)
- [Air Pollutants results in increased abundance of Particulate Matter] which results in increased expression of CCL5 mRNA (PMID 34356074, 36008994)
- [Air Pollutants results in increased abundance of Particulate Matter] which results in increased expression of CCL6 mRNA (PMID 32579111)
- [Air Pollutants results in increased abundance of Particulate Matter] which results in increased expression of CCL7 mRNA (PMID 36008994)
- [CCR2 gene mutant form results in increased susceptibility to Particulate Matter] which results in increased expression of CCL7 mRNA (PMID 28253935)
- [[Air Pollutants results in increased abundance of Particulate Matter] which co-treated with Ovalbumin] results in increased expression of CCL8 mRNA (PMID 32846909)
- [Particulate Matter results in increased abundance of Nitrates] which results in increased expression of CCM2 mRNA (PMID 35964746)
- [Air Pollutants results in increased abundance of Particulate Matter] which results in decreased expression of CCNA2 mRNA (PMID 36008994)
- [Air Pollutants results in increased abundance of Particulate Matter] which results in decreased expression of CCNB1 mRNA (PMID 36008994)
- [Air Pollutants results in increased abundance of Particulate Matter] which results in decreased expression of CCNB2 mRNA (PMID 36008994)
- [Air Pollutants results in increased abundance of Particulate Matter] which results in increased expression of CCND1 mRNA (PMID 34356074)
- [Particulate Matter results in increased abundance of Nitrates] which results in increased expression of CCND3 mRNA (PMID 35964746)
- [Air Pollutants results in increased abundance of Particulate Matter] which results in decreased expression of CCNE2 mRNA (PMID 36008994)
- [Air Pollutants results in increased abundance of Particulate Matter] which results in decreased expression of CCNG2 mRNA (PMID 32780721)
- [Particulate Matter results in increased abundance of Nitrates] which results in increased expression of CCNK mRNA (PMID 35964746)
- [Particulate Matter results in increased abundance of Nitrates] which results in increased expression of CCNQ mRNA (PMID 35964746)
- [Air Pollutants results in increased abundance of Particulate Matter] which results in increased expression of CCR1 mRNA (PMID 36008994)
- [Air Pollutants results in increased abundance of Particulate Matter] which affects the expression of CCR2 mRNA (PMID 29883952)
- [Air Pollutants results in increased abundance of Particulate Matter] which results in increased expression of CCR2 mRNA (PMID 39002939)
- CCR2 gene mutant form inhibits the reaction [Particulate Matter results in decreased expression of SLC2A2] (PMID 24149114)
- CCR2 gene mutant form inhibits the reaction [Particulate Matter results in increased expression of CD68 mRNA] (PMID 24149114)
- CCR2 gene mutant form inhibits the reaction [Particulate Matter results in increased expression of CYBA mRNA] (PMID 28253935)
- CCR2 gene mutant form inhibits the reaction [Particulate Matter results in increased expression of FAS mRNA] (PMID 24149114)
- CCR2 gene mutant form inhibits the reaction [Particulate Matter results in increased expression of IL18 mRNA] (PMID 28253935)
- CCR2 gene mutant form inhibits the reaction [Particulate Matter results in increased expression of MAPK1 mRNA] (PMID 28253935)
- CCR2 gene mutant form inhibits the reaction [Particulate Matter results in increased expression of MEF2A mRNA] (PMID 28253935)
- CCR2 gene mutant form inhibits the reaction [Particulate Matter results in increased expression of NFE2L2 mRNA] (PMID 28253935)
- CCR2 gene mutant form inhibits the reaction [Particulate Matter results in increased expression of NOX4 mRNA] (PMID 28253935)
- CCR2 gene mutant form inhibits the reaction [Particulate Matter results in increased expression of SREBF1 mRNA] (PMID 24149114)
- CCR2 gene mutant form results in increased susceptibility to Particulate Matter (PMID 28253935)
- [CCR2 gene mutant form results in increased susceptibility to Particulate Matter] which results in increased expression of ELK1 mRNA (PMID 28253935)
- [CCR2 gene mutant form results in increased susceptibility to Particulate Matter] which results in increased expression of IL1R1 mRNA (PMID 28253935)
- [CCR2 gene mutant form results in increased susceptibility to Particulate Matter] which results in increased expression of IL1RN mRNA (PMID 28253935)
- [CCR2 gene mutant form results in increased susceptibility to Particulate Matter] which results in increased expression of IL6RA mRNA (PMID 28253935)
- [CCR2 gene mutant form results in increased susceptibility to Particulate Matter] which results in increased expression of MAFF mRNA (PMID 28253935)
- [CCR2 gene mutant form results in increased susceptibility to Particulate Matter] which results in increased expression of MAFG mRNA (PMID 28253935)
- [CCR2 gene mutant form results in increased susceptibility to Particulate Matter] which results in increased expression of MASP2 mRNA (PMID 28253935)
- [CCR2 gene mutant form results in increased susceptibility to Particulate Matter] which results in increased secretion of TNF protein (PMID 28253935)
- CCR2 protein results in increased susceptibility to Particulate Matter (PMID 21906792, 24149114)
- Particulate Matter inhibits the reaction [CCR2 gene mutant form results in increased expression of NOX4 mRNA] (PMID 28253935)
- CCR6 protein affects the susceptibility to Particulate Matter (PMID 21906792)
- [Particulate Matter results in increased abundance of Nitrates] which results in increased expression of CCR6 mRNA (PMID 35964746)
- [Air Pollutants results in increased abundance of Particulate Matter] which results in increased expression of CCRL2 mRNA (PMID 36008994)
- [Air Pollutants results in increased abundance of Particulate Matter] which results in increased expression of CCSAP mRNA (PMID 32579111)
- [Particulate Matter results in increased abundance of Nitrates] which results in increased expression of CCT3 mRNA (PMID 35964746)
- [Particulate Matter results in increased abundance of Nitrates] which results in increased expression of CCT5 mRNA (PMID 35964746)
- [Particulate Matter results in increased abundance of Nitrates] which results in increased expression of CCT6A mRNA (PMID 35964746)
- [Particulate Matter results in increased abundance of Nitrates] which results in increased expression of CCT8 mRNA (PMID 35964746)
- [Air Pollutants results in increased abundance of Particulate Matter] which results in decreased expression of CD109 mRNA (PMID 36008994)
- [Air Pollutants results in increased abundance of Particulate Matter] which results in increased expression of CD14 mRNA (PMID 20932730)
- Particulate Matter promotes the reaction [Palmitates results in increased expression of CD14 mRNA] (PMID 29864471)
- Polyphenols inhibits the reaction [[Air Pollutants results in increased abundance of Particulate Matter] which results in increased expression of CD14 mRNA] (PMID 20932730)
- [Particulate Matter results in increased abundance of Nitrates] which results in increased expression of CD151 mRNA (PMID 35964746)
- [[Air Pollutants results in increased abundance of Particulate Matter] which co-treated with Ovalbumin] results in increased expression of CD163 mRNA (PMID 32846909)
- [Air Pollutants results in increased abundance of Particulate Matter] which results in increased expression of CD163L1 mRNA (PMID 29883952)
- [Particulate Matter results in increased abundance of Nitrates] which results in increased expression of CD180 mRNA (PMID 35964746)
- [Air Pollutants results in increased abundance of Particulate Matter] which results in increased expression of CD19 mRNA (PMID 34416640)
- [Air Pollutants results in increased abundance of Particulate Matter] which results in increased expression of CD19 protein (PMID 34416640)
- [Particulate Matter results in increased abundance of Nitrates] which results in increased expression of CD19 mRNA (PMID 35964746)
- [Air Pollutants results in increased abundance of Particulate Matter] which results in decreased expression of CD1D1 mRNA (PMID 34356074)
- [Particulate Matter results in increased abundance of Nitrates] which results in increased expression of CD1D1 mRNA (PMID 35964746)
- [Particulate Matter results in increased abundance of Nitrates] which results in increased expression of CD2 mRNA (PMID 35964746)
- [Air Pollutants results in increased abundance of Particulate Matter] which results in decreased expression of CD200R4 mRNA (PMID 32579111)
- [Air Pollutants results in increased abundance of Particulate Matter] which results in increased expression of CD207 mRNA (PMID 32846909)
- [Particulate Matter results in increased abundance of Nitrates] which results in increased expression of CD209A mRNA (PMID 35964746)
- [Air Pollutants results in increased abundance of Particulate Matter] which results in increased expression of CD22 mRNA (PMID 34416640)
- [Air Pollutants results in increased abundance of Particulate Matter] which results in increased expression of CD22 protein (PMID 34416640)
- [Particulate Matter results in increased abundance of Nitrates] which results in increased expression of CD22 mRNA (PMID 35964746)
- [Particulate Matter results in increased abundance of Nitrates] which results in increased expression of CD226 mRNA (PMID 35964746)
- [Air Pollutants results in increased abundance of Particulate Matter] which results in decreased expression of CD24A mRNA (PMID 36008994)
- [Particulate Matter results in increased abundance of Nitrates] which results in increased expression of CD27 mRNA (PMID 35964746)
- [Air Pollutants results in increased abundance of Particulate Matter] which results in increased expression of CD274 mRNA (PMID 36008994)
- [Air Pollutants results in increased abundance of Particulate Matter] which results in decreased expression of CD28 mRNA (PMID 36008994)
- [Particulate Matter results in increased abundance of Nitrates] which results in increased expression of CD2BP2 mRNA (PMID 35964746)
- [Air Pollutants results in increased abundance of Particulate Matter] which results in increased expression of CD300C2 mRNA (PMID 32579111)
- [Air Pollutants results in increased abundance of Particulate Matter] which results in decreased expression of CD300LB mRNA (PMID 29883952)
- [Air Pollutants results in increased abundance of Particulate Matter] which results in decreased expression of CD36 mRNA (PMID 36858098)
- [Air Pollutants results in increased abundance of Particulate Matter] which results in increased expression of CD36 protein (PMID 39002939)
- Particulate Matter promotes the reaction [Dietary Fats results in increased expression of CD36 protein] (PMID 29571893)
- [Vehicle Emissions results in increased abundance of Particulate Matter] which results in increased expression of CD36 mRNA (PMID 31568751)
- [Particulate Matter results in increased abundance of Nitrates] which results in increased expression of CD37 mRNA (PMID 35964746)
- [Particulate Matter results in increased abundance of Nitrates] which results in increased expression of CD38 mRNA (PMID 35964746)
- [Air Pollutants results in increased abundance of Particulate Matter] which results in increased expression of CD3G mRNA (PMID 32846909)
- [Air Pollutants results in increased abundance of Particulate Matter] which results in increased expression of CD40 mRNA (PMID 36008994)
- [Particulate Matter results in increased abundance of Nitrates] which results in increased expression of CD40 mRNA (PMID 35964746)
- [Air Pollutants results in increased abundance of Particulate Matter] which results in increased expression of CD44 mRNA (PMID 30682754)
- [Particulate Matter results in increased abundance of Nitrates] which results in increased expression of CD48 mRNA (PMID 35964746)
- [Particulate Matter results in increased abundance of Nitrates] which results in increased expression of CD52 mRNA (PMID 35964746)
- [Air Pollutants results in increased abundance of Particulate Matter] which results in increased expression of CD53 mRNA (PMID 32579111)
- [Particulate Matter results in increased abundance of Nitrates] which results in increased expression of CD55 mRNA (PMID 35964746)
- [Air Pollutants results in increased abundance of Particulate Matter] which results in increased expression of CD5L mRNA (PMID 34356074)
- [Particulate Matter co-treated with Antigens, Dermatophagoides] results in increased expression of CD5L mRNA (PMID 34051097)
- [Air Pollutants results in increased abundance of Particulate Matter] which results in increased expression of CD63 mRNA (PMID 32579111)
- Particulate Matter promotes the reaction [Palmitates results in increased expression of CD68 mRNA] (PMID 29864471)
- [Air Pollutants results in increased abundance of Particulate Matter] which results in increased expression of CD69 mRNA (PMID 36008994)
- [Particulate Matter results in increased abundance of Nitrates] which results in increased expression of CD7 mRNA (PMID 35964746)
- [Air Pollutants results in increased abundance of Particulate Matter] which results in increased expression of CD72 mRNA (PMID 34416640)
- [Particulate Matter results in increased abundance of Nitrates] which results in increased expression of CD72 mRNA (PMID 35964746)
- [CD74 gene mutant form affects the susceptibility to Particulate Matter] which results in decreased expression of CD74 mRNA (PMID 21222557, 21222557)
- [Particulate Matter results in increased abundance of Nitrates] which results in increased expression of CD74 mRNA (PMID 35964746)
- [Vehicle Emissions results in increased abundance of Particulate Matter] which results in increased expression of CD74 mRNA (PMID 31568751)
- [Particulate Matter results in increased abundance of Nitrates] which results in increased expression of CD79A mRNA (PMID 35964746)
- [Particulate Matter results in increased abundance of Nitrates] which results in increased expression of CD79B mRNA (PMID 35964746)
- [Air Pollutants results in increased abundance of Particulate Matter] which results in increased expression of CD80 mRNA (PMID 34416640, 36008994)
- [Air Pollutants results in increased abundance of Particulate Matter] which results in decreased expression of CD81 mRNA (PMID 34416640)
- [Air Pollutants results in increased abundance of Particulate Matter] which results in increased expression of CD81 protein (PMID 34416640)
